Slc2a3 (MGI:MGI:95757)
GO-CAM causal activity model. Organism: Mus musculus.

Annotated activities:
- Slc2a3 acts causally upstream of or within D-glucose transmembrane transport (occurs in placenta) [PMID 17213475]
Other statements:
- Slc2a3 (located in acrosomal membrane (part of sperm)) [PMID 19144954]